Hyaluronan, a double-edged sword in kidney diseases
Hyaluronan, a double-edged sword in kidney diseases. Aditya Kaul, et al. Pediatr Nephrol. 2022;37(4):735-744. PMC8960635, F3

IL-10 stimulation of renal fibroblasts induces HMW-HA production via STAT3 pathway. This figure is adapted from our recent publication []. It illustrates how IL-10 stimulates renal fibroblasts, activates the STAT3 pathway, and upregulates HA synthesis, especially HMW-HA synthesized by HAS2 which ultimately results in cytoprotection and less fibrosis. Our data demonstrate reduced fibrosis and better-preserved tubules. A. Kidney with UUO treated with IL-10. B. Fibroblast from renal cortex with HA MW variants in ECM. This schematic is a broad illustration and is not drawn to scale. Created with BioRender.com

Candidate Homo sapiens genes, from OCR of the figure and alias matching: HAS2, HAS3, HAS1, STAT3, JAK1
Candidate Mus musculus genes, from OCR of the figure and alias matching: Has2, Has3, Has1, Stat3, Jak1
